SMARCE1 (SWI/SNF related, matrix associated, actin dependent regulator of chromatin, subfamily e, member 1)
Signalling relations curated in SPIKE. Organism: Homo sapiens.

Member of: SWI/SNF (complex)
Interacts with: SMAD1 (Y2H) [PMID 15231748]; ESR2 [PMID 12145209]; HDAC2 (Y2H) [PMID 17145710]; RCOR1 (Y2H) [PMID 12192000, 17145710]; ACTL6A (Y2H) [PMID 17145710]; ARID1A (Y2H) [PMID 17145710]; DISC1 (Y2H) [PMID 17043677, 17145710]; REST (Y2H) [PMID 12192000, 17145710]; HDAC1 (Y2H) [PMID 17145710]; BRMS1 (Y2H) [PMID 17145710]; RELB [PMID 14743216]; DBP [PMID 15140983]; ARID2 (Y2H) [PMID 15985610, 17145710]; SMARCA4 (Y2H) [PMID 12192000, 17145710]